MNXR132481: glyceraldehyde-3-phosphate dehydrogenase (NADP(+))

Reaction: D-glyceraldehyde 3-phosphate + NHDP + H2O = NHDPH + (2R)-3-phosphoglycerate
Not balanced or not checked.
Compounds:
- D-glyceraldehyde 3-phosphate (MNXM1372045; chebi:59776), C3H5O6P, charge -2, SMILES O=C[C@H](O)COP(=O)([O-])[O-]
- NHDP (MNXM163867; sabiorkM:20973)
- H2O (WATER; mnx:WATER), H2O, charge 0, SMILES [H]O[H]
- NHDPH (MNXM163868; sabiorkM:20974), C21H26N7Na4O17P3, charge 0, SMILES N=C([O-])C1=CN([C@@H]2O[C@H](COP(=O)([O-])OP(=O)(O)OC[C@H]3O[C@@H](N4C=NC5=C(N)N=CN=C54)[C@H](OP(=O)([O-])[O-])[C@@H]3O)[C@@H](O)[C@H]2O)C=CC1.[Na+].[Na+].[Na+].[Na+]
- (2R)-3-phosphoglycerate (MNXM727604; chebi:58272), C3H4O7P, charge -3, SMILES O=C([O-])[C@H](O)COP(=O)([O-])[O-]
EC numbers: 1.2.1.9 (glyceraldehyde-3-phosphate dehydrogenase (NADP(+)))

The same reaction in each source database:
- SABIO-RK 13942: D-Glyceraldehyde 3-phosphate + H2O + NHDP+ = Glycerate 3-phosphate + H+ + NHDPH
